MYL12B: pathway-derived functional interactions
Reactome functional interaction network. Organism: Homo sapiens.

MYL12B acts on [catalysis, same complex, shared input] CALD1, ITGA1, ITGB5, LMOD1, PXN, SORBS1, SORBS3, TLN1, TPM1, TPM2, TPM3, TPM4, VCL.
MYL12B acts on and is acted on by [catalysis, same complex, shared input] MYH11, MYL6.
MYL12B acts on and is acted on by [catalysis, shared input] MYL10, MYL11, MYL12A, MYL5, MYL6B, MYL7, MYL9.
MYL12B is acted on by [catalysis] CIT, MYLK, PAK2, RAC1, RHOA, RHOB, RHOC, ROCK1, ROCK2.
MYL12B is functionally linked, without direction, to [catalysis, inhibition] PPP1CB, PPP1R12A, PPP1R12B.
MYL12B is functionally linked, without direction, to [same complex] MYH10, MYH14, MYH9.
MYL12B is functionally linked, without direction, to [same reaction] CALM3.
MYL12B is inhibited by (-) [inhibition] PAK1.